fructoselysine 6-phosphate deglycase
KEGG ortholog K10708
Symbol: frlB
EC: 3.5.-.-

## Reactions catalysed
* Fructoselysine 6-phosphate + H2O <=> L-Lysine + D-Glucose 6-phosphate (R08125)

## Functional classification
* KEGG Orthology (KO) > Not Included in Pathway or Brite > Unclassified: metabolism > Enzymes with EC numbers

## Genes in model organisms
* Escherichia coli K-12 MG1655: frlB
* Bacillus subtilis subsp. subtilis 168: frlB

## References
* Wiame E et al. Identification of a pathway for the utilization of the Amadori product fructoselysine in Escherichia coli. J Biol Chem 277:42523-9 (2002) PMID:12147680
